Relations of Homo sapiens LLPH in Comparative Toxicogenomics Database, through Pathway Commons
Gene-to-gene relations here were derived automatically, often by joining two papers through a shared chemical. They need not mean that one gene acts on the other.

LLPH has its state changed by AQP7 [PMID 11972053, 32406909]; AQP9 [PMID 11972053, 19341753, 32406909]; AS3MT [PMID 28537708, 32406909]; CTSL [PMID 23968587, 32406909]; GSTO1 [PMID 16930657, 32406909]; OGA; PNP [PMID 12928150, 19248796, 32406909]; SLCO1B1 [PMID 16479312, 32406909].
LLPH is affected by Resveratrol [PMID 23557933]; aristolochic acid A [PMID 33212167]; arsenite(3-) [PMID 32406909]; atrazine [PMID 22378314]; benzo[a]pyrene [PMID 27901495]; benzo[a]pyrene diol epoxide I [PMID 20018196]; dicrotophos [PMID 28302478]; disodium selenite [PMID 18175754]; doxorubicin [PMID 29803840]; enzyme inhibitor [PMID 23301498]; ivermectin [PMID 32959892]; leflunomide [PMID 28988120]; nickel atom [PMID 25583101]; ozone [PMID 35430440]; resorcinol [PMID 22623647]; ribonucleotide; valproic acid [PMID 17963808, 23179753, 25979313, 27188386, 28001369, 29154799]; vorinostat [PMID 27188386].
LLPH is in a complex with G3BP1.